Human-GEM: Hippurate metabolism
Organism: Homo sapiens
2 reactions.

1. benzoyl-CoA Formation (MAR10457)
   ATP + benzoate + CoA => AMP + PPi + benzoyl-CoA  (mitochondria)
   Evidence: PMID 20849615, 23342949

2. Hippurate (Benzoylglycinate) Formation (MAR10458)
   glycine + benzoyl-CoA => CoA + H+ + hippurate  (mitochondria)
   Evidence: PMID 20849615, 23342949